Protein lipoylation via exogenous pathway in Vibrio cholerae serotype O1 (strain ATCC 39315 / El Tor Inaba N16961)

Class: Protein modification

Sub-pathway: protein N(6)-(lipoyl)lysine from lipoate
Step 1 of 2: Lipoate-protein ligase A, gene lplA (VC_1388), UniProt Q9KS71, EC 6.3.1.20
  L-lysyl-[lipoyl-carrier protein] + (R)-lipoate + ATP = N(6)-[(R)-lipoyl]-L-lysyl-[lipoyl-carrier protein] + AMP + diphosphate + H(+) [RHEA:49288]
  Location: Cytoplasm
  Function: Catalyzes both the ATP-dependent activation of exogenously supplied lipoate to lipoyl-AMP and the transfer of the activated lipoyl onto the lipoyl domains of lipoate-dependent enzymes.
  Evidence for the pathway: by sequence model
Step 2 of 2: Lipoate-protein ligase A, gene lplA (VC_1388), UniProt Q9KS71, EC 6.3.1.20
  L-lysyl-[lipoyl-carrier protein] + (R)-lipoate + ATP = N(6)-[(R)-lipoyl]-L-lysyl-[lipoyl-carrier protein] + AMP + diphosphate + H(+) [RHEA:49288]
  Location: Cytoplasm
  Evidence for the pathway: by sequence model
